MNXR177523: RXN-9621.c

Reaction: 2-hydroxy-5-methoxy-3-[(Z,Z)-8',11',14'-pentadecatriene]-p-benzoquinone = dihydrosorgoleone
Not balanced or not checked.

The same reaction in each source database:
- ModelSEED rxn25708 (RXN-9621.c): dihydrosorgoleone = 2 H+ + 2-hydroxy-5-methoxy-3-[(Z,Z)-8',11',14'-pentadecatriene]-p-benzoquinone
